MNXR191391: sporulenol synthase

Reaction: sporulenol = (R)-tetraprenyl-beta-curcumene + H2O
Mass and charge balanced.
Compounds:
- sporulenol (MNXM1112490; chebi:67182), C35H58O, charge 0, SMILES CC1=CCC([C@H](C)CC[C@@H]2[C@@]3(C)CC[C@H]4[C@@](C)(CC[C@H]5C(C)(C)CCC[C@]45C)[C@@H]3CC[C@@]2(C)O)=CC1
- (R)-tetraprenyl-beta-curcumene (MNXM97074; chebi:64801), C35H56, charge 0, SMILES CC(C)=CCC/C(C)=C/CC/C(C)=C/CC/C(C)=C/CC/C(C)=C/CC[C@@H](C)C1=CCC(C)=CC1
- H2O (WATER; mnx:WATER), H2O, charge 0, SMILES [H]O[H]
EC numbers: 4.2.1.-; 4.2.1.137 (sporulenol synthase)

The same reaction in each source database:
- KEGG R10269: Sporulenol <=> Tetraprenyl-beta-curcumene + H2O
- MetaCyc RXN-13335: sporulenol = tetraprenyl-beta-curcumene + H2O
- Rhea 34255: sporulenol = (R)-tetraprenyl-beta-curcumene + H2O
- ModelSEED rxn23595 (sporulenol synthase; RXN-13335.c): sporulenol = H2O + tetraprenyl-beta-curcumene
- ModelSEED rxn40115: Sporulenol = H2O + tetraprenyl-beta-curcumene
